vanillate/3-O-methylgallate O-demethylase
EC 2.1.1.341
Class: Transferases > Transferring one-carbon groups > Methyltransferases
Systematic name: vanillate:tetrahydrofolate O-methyltransferase
Also called: ligM (gene name)

## Reaction
  (1) vanillate + tetrahydrofolate = protocatechuate + 5-methyltetrahydrofolate
  (2) 3-O-methylgallate + tetrahydrofolate = gallate + 5-methyltetrahydrofolate

## Reactions in KEGG
  Vanillate + Tetrahydrofolate <=> 3,4-Dihydroxybenzoate + 5-Methyltetrahydrofolate (R10136)
  3-O-Methylgallate + Tetrahydrofolate <=> Gallate + 5-Methyltetrahydrofolate (R09271)

## Substrates
  vanillate; tetrahydrofolate; 3-O-methylgallate

## Products
  protocatechuate; 5-methyltetrahydrofolate; gallate

## Pathways
  Aminobenzoate degradation (map00627)
  Microbial metabolism in diverse environments (map01120)

## Comment
  The enzyme, characterized from the bacterium Sphingomonas sp. SYK6, is involved in the degradation of lignin. The enzyme has similar activities with vanillate and 3-O-methylgallate.

## Orthologs
  vanillate/3-O-methylgallate O-demethylase (ligM, K15066)

## History
  EC 2.1.1.341 created 2017

## References
  Nishikawa S et al. Cloning and sequencing of the Sphingomonas (Pseudomonas) paucimobilis gene essential for the O demethylation of vanillate and syringate. Appl Environ Microbiol 64:836-42 (1998) PMID:9501423
  Masai E et al. A novel tetrahydrofolate-dependent O-demethylase gene is essential for growth of Sphingomonas paucimobilis SYK-6 with syringate. J Bacteriol 186:2757-65 (2004) PMID:15090517
  Abe T et al. A tetrahydrofolate-dependent O-demethylase, LigM, is crucial for catabolism of vanillate and syringate in Sphingomonas paucimobilis SYK-6. J Bacteriol 187:2030-7 (2005) PMID:15743951
